Glycerol degradation via glycerol kinase pathway in Methylorubrum populi (strain ATCC BAA-705 / NCIMB 13946 / BJ001) (Methylobacterium populi)

Class: Polyol metabolism

Sub-pathway: sn-glycerol 3-phosphate from glycerol
Step 1 of 1: Glycerol kinase, gene glpK (Mpop_4547), UniProt B1ZGW7, EC 2.7.1.30
  glycerol + ATP = sn-glycerol 3-phosphate + ADP + H(+) [RHEA:21644]
  Regulation: Inhibited by fructose 1,6-bisphosphate (FBP).
  Function: Key enzyme in the regulation of glycerol uptake and metabolism. Catalyzes the phosphorylation of glycerol to yield sn-glycerol 3-phosphate.
  Evidence for the pathway: by sequence model
